Proposed mechanistic signaling pathway
Delta opioid peptide [d-Ala2, d-Leu5] enkephalin confers neuroprotection by activating delta opioid receptor-AMPK-autophagy axis against global ischemia. Zelin Lai, et al. Cell Biosci. 2020;10:79. PMC7294676, F9

Diagram of the proposed mechanistic signaling pathway. Although cerebral ischemia leads to autophagic activation, it reduces the DOR level and inhibits AMPK activity, leading to endogenous defense exhaustion and eventually neuronal death (left). However, DOR activation by DADLE triggers AMPK/mTOR/ULK1 signaling, further enhancing neuronal autophagy and alleviating autophagic flux dysfunction to ameliorate ischemic neuronal survival (right)
